Pathway figure: Desmoplakin and clinical manifestations of desmoplakin cardiomyopathy
Paper: Desmoplakin and clinical manifestations of desmoplakin cardiomyopathy. Zhong-Yu Yuan, et al. Chin Med J (Engl). 2021 Aug 5;134(15):1771-1779. PMC8367056, F4
Candidate Homo sapiens genes, from OCR of the figure and alias matching: CTNNB1, LATS1, LATS2, MST1
Candidate Mus musculus genes, from OCR of the figure and alias matching: Ctnnb1, Lats1, Lats2, Mst1

Caption: The Hippo/YAP pathway. Activated Hippo pathways and suppressed YAP signaling leads to an increase in apoptosis as well as Wnt/β-catenin pathway suppression through interactions between YAP and β-catenin in the nucleus, and pYAP-mediated sequestration of β-catenin in the cytosol. LATS1/2: Large tumor suppressor kinases 1/2; MST1/2: Mammalian STE20-like protein kinases 1/2; TEAD: Transcriptional enhancer factor domain; YAP: Yes-associated protein.
